Left side:
- 2-octanone: CHEBI:87434; formula C8H16O, charge 0; SMILES CCCCCCC(C)=O
- NADPH [NADPH(4−)]: CHEBI:57783; formula C21H26N7O17P3, charge -4; SMILES NC(=O)C1=CN([C@@H]2O[C@H](COP(=O)([O-])OP(=O)([O-])OC[C@H]3O[C@@H](n4cnc5c(N)ncnc54)[C@H](OP(=O)([O-])[O-])[C@@H]3O)[C@@H](O)[C@H]2O)C=CC1
- H(+) [hydron]: CHEBI:15378; formula H, charge 1; SMILES [H+]
Right side:
- (2R)-octan-2-ol: CHEBI:37871; formula C8H18O, charge 0; SMILES CCCCCC[C@@H](C)O
- NADP(+) [NADP(3−)]: CHEBI:58349; formula C21H25N7O17P3, charge -3; SMILES NC(=O)c1ccc[n+]([C@@H]2O[C@H](COP(=O)([O-])OP(=O)([O-])OC[C@H]3O[C@@H](n4cnc5c(N)ncnc54)[C@H](OP(=O)([O-])[O-])[C@@H]3O)[C@@H](O)[C@H]2O)c1
Reaction SMILES (left to right): CCCCCCC(C)=O.NC(=O)C1=CN([C@@H]2O[C@H](COP(=O)([O-])OP(=O)([O-])OC[C@H]3O[C@@H](N4C=NC5=C4N=CN=C5N)[C@H](OP(=O)([O-])[O-])[C@@H]3O)[C@@H](O)[C@H]2O)C=CC1.[H+]>>CCCCCC[C@@H](C)O.NC(=O)C1=CC=C[N+]([C@@H]2O[C@H](COP(=O)([O-])OP(=O)([O-])OC[C@H]3O[C@@H](N4C=NC5=C4N=CN=C5N)[C@H](OP(=O)([O-])[O-])[C@@H]3O)[C@@H](O)[C@H]2O)=C1
Status: approved, chemically balanced.

Enzymes curated in Swiss-Prot (1 proteins, 1 organisms):
- Lentilactobacillus kefiri (Lactobacillus kefiri): adh, NADP-dependent (R)-specific alcohol dehydrogenase (Q6WVP7; experimental)

These participants make up RHEA:68148: 2-octanone + NADPH + H(+) = (2R)-octan-2-ol + NADP(+)
Gene Ontology function: GO:0004090 carbonyl reductase (NADPH) activity
Comment: Evidence for this reaction published in: DOI=10.1080/10242420600893827 Weckbecker A., Hummel W. Cloning, expression, and characterization of an (R)-specific alcohol dehydrogenase from Lactobacillus kefir. Biocatal. Biotrans. 24:380-389 (2006)
Specific form of: a secondary alcohol + NADP(+) = a ketone + NADPH + H(+) (RHEA:19257)
